Organism: Pseudomonas aeruginosa PAO1
Location: Periplasmic
General function: generation of precursor metabolites and energy, denitrification pathway, oxidation-reduction process
Specific function: protein binding, copper ion binding, calcium ion binding, nitrous-oxide reductase activity, cytochrome-c oxidase activity

Gene Ontology:
Component: membrane
Function: protein binding; copper ion binding; calcium ion binding; nitrous-oxide reductase activity; cytochrome-c oxidase activity
Process: generation of precursor metabolites and energy; denitrification pathway; oxidation-reduction process

Protein: nitrous-oxide reductase precursor (nosZ, PA3392)